A pathway in Homo sapiens.

How the pathway is wired (the order is not curated; it follows the arrows of the diagram):
1. EDN1 leads to (EDNRB, EDNRA)
2. (EDNRB, EDNRA) leads to PLA2G4A (dashed line)
3. Cell Membrane Phospholipids leads to Arachidonic Acid (catalysed by PLA2G4A; inhibited by (ANXA5, ANXA8, ANXA4, ANXA3, ANXA1, ANXA6, ANXA2), SCGB1A1)
4. Arachidonic Acid + Cortisol leads to Prostaglandin H2 (promoted by (PTGS2, PTGS1))
5. Prostaglandin H2 leads to PGI2 (promoted by (PTGIS, PTGDS, TBXAS1, HPGDS, PTGES, AKR1B (AKR1B1), AKR1C3, CBR1, AKR1C1, AKR1C2))
6. Prostaglandin H2 leads to TXA2 (promoted by (PTGIS, PTGDS, TBXAS1, HPGDS, PTGES, AKR1B (AKR1B1), AKR1C3, CBR1, AKR1C1, AKR1C2))
7. Prostaglandin H2 leads to PGE2 (promoted by (PTGIS, PTGDS, TBXAS1, HPGDS, PTGES, AKR1B (AKR1B1), AKR1C3, CBR1, AKR1C1, AKR1C2))
8. Prostaglandin H2 leads to PGF2a (promoted by (PTGIS, PTGDS, TBXAS1, HPGDS, PTGES, AKR1B (AKR1B1), AKR1C3, CBR1, AKR1C1, AKR1C2))
9. Prostaglandin H2 leads to PGD2 (promoted by (PTGIS, PTGDS, TBXAS1, HPGDS, PTGES, AKR1B (AKR1B1), AKR1C3, CBR1, AKR1C1, AKR1C2))
10. PGI2 leads to Inactive Metabolites (promoted by HPGD)
11. TXA2 leads to Inactive Metabolites (promoted by HPGD)
12. PGE2 leads to HSD11B1 (dashed line)
13. PGE2 leads to Inactive Metabolites (promoted by HPGD)
14. HSD11B1 leads to Cortisol
15. PGF2a + Calcium leads to HSD11B1 (dashed line)
16. PGF2a leads to Inactive Metabolites (promoted by HPGD)
17. S100A10 leads to (ANXA5, ANXA8, ANXA4, ANXA3, ANXA1, ANXA6, ANXA2)
18. (ANXA5, ANXA8, ANXA4, ANXA3, ANXA1, ANXA6, ANXA2) leads to prolactin release (dashed line)
19. (ANXA5, ANXA8, ANXA4, ANXA3, ANXA1, ANXA6, ANXA2) leads to S100A6
20. prolactin release leads to PRL
21. S100A6 leads to prolactin release
22. PGD2 leads to PTGDR
23. PGE2 leads to PTGER1
24. PGE2 leads to PTGER2
25. PGE2 leads to PTGER3
26. PGE2 leads to PTGER4
27. (PTGER4, PTGFR, PTGER2, PTGER1, PTGDR, PTGIR, PTGER3, TBXA2R) leads to [Gq signaling pathway]
28. (MITF, PPARG, PPARGC1A, PPARGC1B, SOX9) leads to (PTGIS, PTGDS, TBXAS1, HPGDS, PTGES, AKR1B (AKR1B1), AKR1C3, CBR1, AKR1C1, AKR1C2)
29. PGF2a leads to PTGFR
30. PTGFRN inhibits PTGFR
31. PGI2 leads to PTGIR
32. TXA2 leads to TBXA2R
33. CYP11A1 leads to Progesterone
34. Progesterone leads to HPGD
35. Progesterone is converted to 20-dihydroprogesterone (catalysed by AKR1C1)
36. Cortisol inhibits HPGD (dashed line)
37. Cortisol leads to Cortisone + HSD11B2
38. Cortisone leads to Cortisol (promoted by HSD11B1)

Also drawn, without a connecting line: ABCC4

Members (46): CYP11A1, ANXA5, EDNRB, PTGER4, S100A10, S100A6, PTGFR, PTGIS, PTGER2, PTGER1, HPGD, PTGS2, PRL, ANXA8, PLA2G4A, ANXA4, SCGB1A1, PTGDS, EDN1, ANXA3, HSD11B1, ANXA1, PTGDR, PTGIR, HSD11B2, PTGS1, ANXA6, EDNRA, TBXAS1, PTGER3, ANXA2, ABCC4, HPGDS, MITF, PTGES, PPARG, PPARGC1A, PPARGC1B, SOX9, AKR1B1, AKR1C3, CBR1, AKR1C1, AKR1C2, TBXA2R, PTGFRN

Compounds: Cortisone (CHEBI:16962), PGF2a (HMDB0001139), Calcium (HMDB0000464), Arachidonic Acid (CAS 506-32-1), Cortisol (Wikidata Q190875), PGE2 (HMDB0003175), PGI2 (HMDB0001335), Cell Membrane Phospholipids (CHEBI:16247), TXA2 (HMDB0001452), Prostaglandin H2 (CAS 745-65-3), Progesterone (CAS 57-83-0), PGD2 (KEGG Compound C00696), 20-dihydroprogesterone (CHEBI:36728)

This is the pathway: Prostaglandin synthesis and regulation
Homo sapiens pathway, WikiPathways WP98
Classified as: prostaglandin biosynthetic pathway; classic metabolic pathway; prostaglandin metabolic pathway

A prostaglandin is any member of a group of lipid compounds that are derived enzymatically from fatty acids and have important functions in the animal body. Every prostaglandin contains 20 carbon atoms, including a 5-carbon ring. They are mediators and have a variety of strong physiological effects, such as regulating the contraction and relaxation of smooth muscle tissue.[1] Prostaglandins are not hormones, but autocrine or paracrine, which are locally acting messenger molecules. They differ from hormones in that they are not produced at a discrete site but in many places throughout the human body. Also, their target cells are present in the immediate vicinity of the site of their secretion (of which there are many).
The prostaglandins, together with the thromboxanes and prostacyclins, form the prostanoid class of fatty acid derivatives, a subclass of eicosanoids.
Adapted from Gross, G et al. 2000, Society for Gynecologic Investigation; 7:88-95.

Description adapted from Wikipedia.

Proteins on this pathway have targeted assays available via the CPTAC Assay Portal.

Linked pathways: Gq signaling pathway
Diagram labels: Cytoplasm; PG Synthases; Regulation of PG synthases
Notes on components:
- S100A10: PMID: 12962548 relationship with Annexin 2
- SCGB1A1: PMID: 7615804, PMID: 3292559
- EDN1: PMID: 1474344
Literature for components:
- ABCC4: PMID 12835412
- HPGDS: PMID 11672424
- MITF: PMID 15375155
- PPARG: PMID 23568971
- PPARGC1A: PMID 23568971
- PPARGC1B: PMID 23568971
- SOX9: PMID 17277314
- AKR1B (AKR1B1): PMID 20943776
- AKR1C3: PMID 9792917
- AKR1C1: PMID 22014308
- AKR1C2: PMID 18508192
- PTGFRN: PMID 11087758
References:
- Wang S et al. (2008) AKR1C2 and AKR1C3 mediated prostaglandin D2 metabolism augments the PI3K/Akt proliferative signaling pathway in human prostate cancer cells. Mol Cell Endocrinol. PMID 18508192
- Seo KS et al. (2011) Expression of aldo-keto reductase family 1 member C1 (AKR1C1) gene in porcine ovary and uterine endometrium during the estrous cycle and pregnancy. Reprod Biol Endocrinol. PMID 22014308
- Morii E et al. (2004) MITF is necessary for generation of prostaglandin D2 in mouse mast cells. J Biol Chem. PMID 15375155
- Gross G et al. (2000) Gene knockout mice in the study of parturition. J Soc Gynecol Investig. PMID 10785607
- Bogacka I et al. (2013) In vitro effect of peroxisome proliferator activated receptor (PPAR) ligands on prostaglandin E2 synthesis and secretion by porcine endometrium during the estrous cycle and early pregnancy. J Physiol Pharmacol. PMID 23568971
- Bresson E et al. (2011) The human aldose reductase AKR1B1 qualifies as the primary prostaglandin F synthase in the endometrium. J Clin Endocrinol Metab. PMID 20943776
- Wilhelm D et al. (2007) SOX9 regulates prostaglandin D synthase gene transcription in vivo to ensure testis development. J Biol Chem. PMID 17277314
- Matsuura K et al. (1998) Identification of a principal mRNA species for human 3alpha-hydroxysteroid dehydrogenase isoform (AKR1C3) that exhibits high prostaglandin D2 11-ketoreductase activity. J Biochem. PMID 9792917
- Jowsey IR et al. (2001) Mammalian class Sigma glutathione S-transferases: catalytic properties and tissue-specific expression of human and rat GSH-dependent prostaglandin D2 synthases. Biochem J. PMID 11672424
- Reid G et al. (2003) The human multidrug resistance protein MRP4 functions as a prostaglandin efflux transporter and is inhibited by nonsteroidal antiinflammatory drugs. Proc Natl Acad Sci U S A. PMID 12835412
- Stipp CS et al. (2001) FPRP, a major, highly stoichiometric, highly specific CD81- and CD9-associated protein. J Biol Chem. PMID 11087758